GNA15 (G protein subunit alpha 15)
Homo sapiens, PhosphoSitePlus regulatory sites

Protein type: G protein; G protein, heterotrimeric; G protein, heterotrimeric alpha G(q)
UniProt: P30679

Modified sites with a known effect (1):
- S336 phosphorylation: GSKKGARsRRLFSHY | domain G-alpha | function: activity, induced | note: GNA15 receptor mediated PLC-B  activation | PMID 12647293
